Left side:
- epiandrosterone 3-sulfate [epiandrosterone sulfate(1−)] (outside): CHEBI:133729; formula C19H29O5S, charge -1; SMILES C[C@]12CC[C@H](OS(=O)(=O)[O-])C[C@@H]1CC[C@@H]1[C@@H]2CC[C@]2(C)C(=O)CC[C@@H]12
- 2 x Na(+) [sodium(1+)] (outside): CHEBI:29101; formula Na, charge 1; SMILES [Na+]
Right side:
- epiandrosterone 3-sulfate [epiandrosterone sulfate(1−)] (inside): CHEBI:133729; formula C19H29O5S, charge -1; SMILES C[C@]12CC[C@H](OS(=O)(=O)[O-])C[C@@H]1CC[C@@H]1[C@@H]2CC[C@]2(C)C(=O)CC[C@@H]12
- 2 x Na(+) [sodium(1+)] (inside): CHEBI:29101; formula Na, charge 1; SMILES [Na+]
Reaction SMILES (left to right): [H][C@@]12CC[C@]3([H])[C@]([H])(CC[C@]4(C)C(=O)CC[C@@]34[H])[C@@]1(C)CC[C@H](OS(=O)(=O)[O-])C2.[Na+].[Na+]>>[H][C@@]12CC[C@]3([H])[C@]([H])(CC[C@]4(C)C(=O)CC[C@@]34[H])[C@@]1(C)CC[C@H](OS(=O)(=O)[O-])C2.[Na+].[Na+]
Status: approved, transport across a membrane, chemically balanced.

Enzymes curated in Swiss-Prot (4 proteins, 4 organisms):
- Homo sapiens (Human): SLC10A6, Sodium-dependent organic anion transporter (Q3KNW5; experimental; PMID:28951227)
- Bos taurus (Bovine): SLC10A6, Sodium-dependent organic anion transporter (A6QP84; by similarity)
- Mus musculus (Mouse): Slc10a6, Sodium-dependent organic anion transporter (Q9CXB2; by similarity)
- Rattus norvegicus (Rat): Slc10a6, Sodium-dependent organic anion transporter (Q70EX6; by similarity)

Literature: PMID:28951227

These participants make up RHEA:71367: epiandrosterone 3-sulfate(out) + 2 Na(+)(out) = epiandrosterone 3-sulfate(in) + 2 Na(+)(in)
